Sorafenib induces autophagy response through modulation of the main downstream factors and pathways
Modulation of Autophagy by Sorafenib: Effects on Treatment Response. Nestor Prieto-Domínguez, et al. Front Pharmacol. 2016;7:151. PMC4896953, Figure 1

Sorafenib induces autophagy response through modulation of the main downstream factors and pathways. In this scheme, some of the mediators of autophagy induction by sorafenib in tumor cells are represented. Sorafenib may induce AMPK pathway because it reduces ATP levels and increases ROS, which leads to inhibition of mTORC1 signaling pathway. Sorafenib can also stimulate ER stress, specifically IRE-1α branch and all its downstream genes, and release calcium ion to cytosol, which induces autophagosome formation. It may also disrupt Beclin-1 and Bcl-2 complex, with Beclin-1 release. Other non-protein mediators which may be involved in sorafenib effects are miRNA30α and sphingolipids, because the drug can reduce miRNA30α signaling, which is a Beclin-1 repressor, induce ceramide formation, and reduce S1P levels, leading to autophagosome formation.
